A compound

Properties
  Formula: C10H12O4
  Exact mass: 196.0736
  Mol weight: 196.20

Name of this compound: Xanthoxylin
KEGG compound C10726

Cross-references
  CAS: 90-24-4
  PubChem: 12909
  ChEBI: 10070
  KNApSAcK: C00002710
  J-GLOBAL: J4.315J
